Gdf11 (MGI:MGI:1338027)
Organism: Mus musculus
Type: Gene Ontology causal activity model

Annotated activities:
- Gdf11 acts causally upstream of or within animal organ morphogenesis [mutant phenotype: PMID 15548585]
- Gdf11 acts causally upstream of or within anterior/posterior pattern specification (occurs in trunk paraxial mesenchyme) [mutant phenotype: PMID 10391213]
- Gdf11 acts causally upstream of or within negative regulation of cell differentiation (occurs in retina) [direct assay: PMID 15976303]
- Gdf11 acts causally upstream of or within spinal cord anterior/posterior patterning (occurs in spinal cord) [mutant phenotype: PMID 16790475]
- Gdf11 acts causally upstream of or within negative regulation of cell population proliferation [mutant phenotype: PMID 15548585]
- Gdf11 acts causally upstream of or within pancreas development (results in development of pancreas primordium) [mutant phenotype: PMID 15548585]
- Gdf11 acts causally upstream of or within camera-type eye morphogenesis [mutant phenotype: PMID 15976303]
- Gdf11 acts causally upstream of or within skeletal system development [genetic interaction: PMID 24019467]
- Gdf11 acts causally upstream of or within cell maturation (occurs in pancreas; results in maturation of type B pancreatic cell) [mutant phenotype: PMID 15548585]
- Gdf11 acts causally upstream of or within pancreas development (results in development of pancreas) [mutant phenotype: PMID 15548585]
- Gdf11 acts causally upstream of or within anterior/posterior pattern specification (occurs in tail paraxial mesenchyme) [mutant phenotype: PMID 10391213]
- Gdf11 acts causally upstream of or within roof of mouth development [genetic interaction: PMID 24019467]
- Gdf11 acts causally upstream of or within ureteric bud development (results in development of ureteric bud) [mutant phenotype: PMID 12729564]
- Gdf11 acts causally upstream of or within metanephros development (results in development of metanephros) [direct assay: PMID 12729564]
- Gdf11 acts causally upstream of or within anterior/posterior pattern specification [mutant phenotype: PMID 23918385]
- Gdf11 has protein binding; input Acvr2b [physical interaction: PMID 16845371]
Other statements:
- Gdf11 (located in extracellular region) [direct assay: PMID 12729564]
- Gdf11 (part of protein-containing complex) [sequence orthology: PMID 24019467]